3-((4-(4-chlorophenyl)piperazin-1-yl)methyl)-1H-pyrrolo(2,3-b)pyridine
organism not stated, Comparative Toxicogenomics Database, MeSH C099630

Interactions in context:
- 3-((4-(4-chlorophenyl)piperazin-1-yl)methyl)-1H-pyrrolo(2,3-b)pyridine binds to and results in decreased activity of DRD4 protein (PMID 15542745, 15729293)
